Regulator: [5-fluoro-1-(4-isopropylbenzylidene)-2-methylinden-3-yl]acetic acid
Type: chemical
Organism: Homo sapiens
Identifier: CHEBI:59660

Targets:
- [5-fluoro-1-(4-isopropylbenzylidene)-2-methylinden-3-yl]acetic acid (chemical) down-regulates the activity of RXRA by chemical inhibition. PMID 20541701